Main functions and metabolic origins of novel acylations
A glimpse into novel acylations and their emerging role in regulating cancer metastasis. Huifang Shi, et al. Cell Mol Life Sci. 2024 Dec;81(1). PMC10844364, F1

The main functions and metabolic origins of novel acylations. In the mitochondria, multiple metabolic pathways generate acyl-CoA, which provide acylation groups to covalently modify proteins. In the nucleus, histone acylations preferentially accumulate at the promoters of active genes, and participate in the transcription initiation of active genes. Kcr regulates the homologous recombination DNA repair, and promotes gene silencing. The Kbhb of p53 decrease p53 enzymatic activity, and thus attenuating the transcriptional expression of p21 and PUMA. In the cytoplasm, various regulatory functions are involved, including modulating kinase activity and pre-mRNA splicing. (Created with BioRender.com.)

Text mining of the figure suggests these Homo sapiens genes: TMOD3, MLST8, CDK2, PHF5A
